Reaction: CMP (MNXM1103302) + Pe hs 20 4 20 4 (MNXM148416) = CDP-ethanolamine (MNXM1103456) + Dag hs 20 4 20 4 (MNXM146141)
Not balanced or not checked.
Compounds:
- CMP (MNXM1103302; chebi:60377), C9H12N3O8P, charge -2, SMILES NC1=NC(=O)N([C@@H]2O[C@H](COP(=O)([O-])[O-])[C@@H](O)[C@H]2O)C=C1
- Pe hs 20 4 20 4 (MNXM148416; biggM:pe_hs_20_4_20_4)
- CDP-ethanolamine (MNXM1103456; chebi:57876), C11H19N4O11P2, charge -1, SMILES NC1=NC(=O)N([C@@H]2O[C@H](COP(=O)([O-])OP(=O)([O-])OCC[NH3+])[C@@H](O)[C@H]2O)C=C1
- Dag hs 20 4 20 4 (MNXM146141; biggM:dag_hs_20_4_20_4)

The same reaction in each source database:
- BiGG: CMP C9H12N3O8P + H+ + Pe hs 20 4 20 4[c] = CDPethanolamine C11H19N4O11P2 + Dag hs 20 4 20 4[c]

Names: CEPTE 20 4 20 4

Source identifiers: BiGG CEPTE_20_4_20_4
MetaNetX MNXR96628
